DAPK1: pathway-derived functional interactions
Reactome functional interaction network. Organism: Homo sapiens.

DAPK1 is acted on by [expression control] EP300.
DAPK1 is inhibited by (-) [inhibition, same complex, shared input] UNC5B.
DAPK1 is inhibited by (-) [inhibition] NTN1.